EC 5.4.99.46: shionone synthase

Reaction catalysed:
- (S)-2,3-epoxysqualene = shionone
Comments:
- The enzyme gives traces of four other triterpenoids.
Class: Isomerases (EC 5.-.-.-) > Intramolecular transferases (EC 5.4.-.-) > Transferring other groups (EC 5.4.99.-)
Rhea reactions: (S)-2,3-epoxysqualene = shionone (RHEA:31847)

Swiss-Prot proteins (1 in 1 organisms):
- Aster tataricus (Tartarian aster): SHS1 (F8WQD0)
